MNXR205733: reaction in the MetaNetX namespace

Reaction: N-acetyl-beta-neuraminate (MNXM1106047) + 2 H(+) (MNXM1) + acetate (MNXM26) = N-acetyl-O-acetylneuraminate (MNXM740036) + H2O (WATER)
Mass and charge balanced.
Compounds:
- N-acetyl-beta-neuraminate (MNXM1106047; chebi:58705), C11H18NO9, charge -1, SMILES CC(=O)N[C@H]1[C@H]([C@H](O)[C@H](O)CO)O[C@](O)(C(=O)[O-])C[C@@H]1O
- H(+) (MNXM1; mnx:PROTON), H, charge 1, SMILES [H+]
- acetate (MNXM26; chebi:30089), C2H3O2, charge -1, SMILES CC(=O)[O-]
- N-acetyl-O-acetylneuraminate (MNXM740036; hmdb:HMDB0060492), C13H21NO10, charge 0, SMILES CC(=O)OC[C@@H](O)C(O)[C@@H]1O[C@](O)(C(=O)O)C[C@H](O)[C@H]1N=C(C)O
- H2O (WATER; mnx:WATER), H2O, charge 0, SMILES [H]O[H]

The same reaction in each source database:
- VMH HMR_9515: Water + N-acetyl-O-acetylneuraminate => Acetate + N-acetylneuraminate
